# SCN8A gain-of-function mutation
KEGG variant 6334v2, Homo sapiens
Type: Gain of function
Gene: SCN8A  sodium channel protein type 8 subunit alpha isoform 3

Variations:
* mutations; OmimVar: 600702

Networks:
* IgSF CAM signaling (nt06546)

Diseases:
* Early infantile epileptic encephalopathy (H00606)

References:
* Veeramah KR et al. De novo pathogenic SCN8A mutation identified by whole-genome sequencing of a family quartet affected by infantile epileptic encephalopathy and SUDEP. Am J Hum Genet 90:502-10 (2012) PMID:22365152
* Pan Y and Cummins TR. Distinct functional alterations in SCN8A epilepsy mutant channels. J Physiol 598:381-401 (2020) PMID:31715021
